Organism: Yersinia pseudotuberculosis serotype O:1b (strain IP 31758)

Sub-pathway: sulfite from sulfate
Step 1 of 3: Sulfate adenylyltransferase subunit 2, gene cysD (YpsIP31758_3304), UniProt A7FLY3, EC 2.7.7.4
  sulfate + ATP + H(+) = adenosine 5'-phosphosulfate + diphosphate [RHEA:18133]
  Function: With CysN forms the ATP sulfurylase (ATPS) that catalyzes the adenylation of sulfate producing adenosine 5'-phosphosulfate (APS) and diphosphate, the first enzymatic step in sulfur assimilation pathway. APS synthesis involves the formation of a high-energy phosphoric-sulfuric acid anhydride bond driven by GTP hydrolysis by CysN coupled to ATP hydrolysis by CysD.
  Evidence for the pathway: by sequence model
Step 1 of 3: Sulfate adenylyltransferase subunit 1, gene cysN (YpsIP31758_3303), UniProt A7FLY2, EC 2.7.7.4
  sulfate + ATP + H(+) = adenosine 5'-phosphosulfate + diphosphate [RHEA:18133]
  Function: With CysD forms the ATP sulfurylase (ATPS) that catalyzes the adenylation of sulfate producing adenosine 5'-phosphosulfate (APS) and diphosphate, the first enzymatic step in sulfur assimilation pathway. APS synthesis involves the formation of a high-energy phosphoric-sulfuric acid anhydride bond driven by GTP hydrolysis by CysN coupled to ATP hydrolysis by CysD.
  Evidence for the pathway: by sequence model
Step 3 of 3: Phosphoadenosine 5'-phosphosulfate reductase, gene cysH (YpsIP31758_3309), UniProt A7FLY8, EC 1.8.4.8
  [thioredoxin]-disulfide + sulfite + adenosine 3',5'-bisphosphate + 2 H(+) = [thioredoxin]-dithiol + 3'-phosphoadenylyl sulfate [RHEA:11724]
  Location: Cytoplasm
  Function: Catalyzes the formation of sulfite from phosphoadenosine 5'-phosphosulfate (PAPS) using thioredoxin as an electron donor.
  Evidence for the pathway: by sequence model

Sub-pathway: hydrogen sulfide from sulfite (NADPH route)
Step 1 of 1: Sulfite reductase [NADPH] hemoprotein beta-component, gene cysI (YpsIP31758_3310), UniProt A7FLY9, EC 1.8.1.2
  hydrogen sulfide + 3 NADP(+) + 3 H2O = sulfite + 3 NADPH + 4 H(+) [RHEA:13801]
  Cofactors: siroheme, [4Fe-4S] cluster
  Evidence for the pathway: by sequence model
Step 1 of 1: Sulfite reductase [NADPH] flavoprotein alpha-component, gene cysJ (YpsIP31758_3311), UniProt A7FLZ0, EC 1.8.1.2
  hydrogen sulfide + 3 NADP(+) + 3 H2O = sulfite + 3 NADPH + 4 H(+) [RHEA:13801]
  Cofactors: FAD, FMN
  Function: Component of the sulfite reductase complex that catalyzes the 6-electron reduction of sulfite to sulfide. This is one of several activities required for the biosynthesis of L-cysteine from sulfate. The flavoprotein component catalyzes the electron flow from NADPH -> FAD -> FMN to the hemoprotein component.
  Evidence for the pathway: by sequence model

Pathway: hydrogen sulfide biosynthesis (sulfur metabolism) in Yersinia pseudotuberculosis serotype O:1b (strain IP 31758).
